Pathway figure: Prognostic Role of Cyclin D1  in Multiple Myeloma: A Systematic  Review and Meta-Analysis
Paper: The Prognostic Role of Cyclin D1  in Multiple Myeloma: A Systematic  Review and Meta-Analysis. Yuwen Jiang, et al. Technol Cancer Res Treat. 2022;21:15330338211065252. PMC8811435, F7

Caption: Mechanism diagram for interaction between bortezomib and cyclin D1 is displayed in the figure below. Bortezomib can regulate expression of cyclin D1 by inhibiting the activity of NF- κB and down-regulating expression of EIF4EmRNA to reduce expression of CCND1mRNA. Cyclin D1/CDK4 activity plays an important role in the induction of NOXA protein, thus directly enhancing the anti-tumor effect of bortezomib. Besides, cyclin D1 can enhance the effect of bortezomib on PERK/CHOP axis and activate unfolded protein response (UPR) to induce the apoptosis pathway of bortezomib through endoplasmic reticulum (ER) stress.
